ferrous chloride
Mus musculus, Comparative Toxicogenomics Database, MeSH C029451

Ferrous chloride results in increased expression of protein:
- Ccnb1, Chek1, Fosl1, Hells, Il1rl1, Jun, Mcm3, Phex, Pik3r5, Prl2c3, Rad51ap1, Rif1, Slc2a1 (PMID 20025956)

Ferrous chloride results in increased expression of mRNA:
- Nfe2l2 (PMID 27037625)

Interactions in context:
- [ferrous chloride results in increased abundance of Iron] which results in increased expression of AQP4 mRNA (PMID 30914277)
- [ferrous chloride results in increased abundance of Iron] which results in increased expression of AQP4 protein (PMID 30914277)
- SB 203580 inhibits the reaction [[ferrous chloride results in increased abundance of Iron] which results in increased expression of AQP4 protein] (PMID 30914277)
- U 0126 inhibits the reaction [[ferrous chloride results in increased abundance of Iron] which results in increased expression of AQP4 protein] (PMID 30914277)
- Vitamin E inhibits the reaction [[ferrous chloride results in increased abundance of Iron] which results in increased expression of AQP4 protein] (PMID 30914277)
- [ferrous chloride results in increased abundance of Iron] which results in increased phosphorylation of MAPK1 protein (PMID 30914277)
- [ferrous chloride results in increased abundance of Iron] which results in increased phosphorylation of MAPK3 protein (PMID 30914277)
- ferrous chloride results in increased expression of and affects the localization of NFE2L2 protein (PMID 27037625)
- ferrous chloride inhibits the reaction [SLC39A1 protein results in increased uptake of Zinc] (PMID 25089007)

Effects on cell and tissue processes:
- ferrous chloride results in increased cell death, in Astrocytes, Cells, Cultured (PMID 27037625)
- NFE2L2 mutant form promotes the reaction [ferrous chloride results in increased cell death], in Astrocytes, Cells, Cultured (PMID 27037625)
- AQP4 protein affects the reaction [[ferrous chloride results in increased abundance of Iron] which results in decreased cell population proliferation], in Astrocytes, Cells, Cultured (PMID 30914277)
- [ferrous chloride results in increased abundance of Iron] which results in decreased cell population proliferation, in Astrocytes, Cells, Cultured (PMID 30914277)
- SB 203580 inhibits the reaction [[ferrous chloride results in increased abundance of Iron] which results in decreased cell population proliferation], in Astrocytes, Cells, Cultured (PMID 30914277)
- U 0126 inhibits the reaction [[ferrous chloride results in increased abundance of Iron] which results in decreased cell population proliferation], in Astrocytes, Cells, Cultured (PMID 30914277)
- [ferrous chloride results in increased abundance of Iron] which affects cell volume homeostasis, in Astrocytes, Cells, Cultured (PMID 30914277)
- ferrous chloride inhibits the reaction [[HTT gene mutant form results in increased susceptibility to Cadmium Chloride] which results in increased negative regulation of cell population proliferation], in Corpus Striatum, Neurons, Cell Line (PMID 30399392)
- ferrous chloride results in increased reactive oxygen species biosynthetic process, in Astrocytes, Cells, Cultured (PMID 27037625)
